Thermodynamics of the reactions of isocitrate dehydrogenase (NADP+) (EC 1.1.1.42), NIST TECRDB

isocitrate(aq) + NADP(aq) + H2O(l) = 2-oxoglutarate(aq) + NADPH(aq) + carbon dioxide(aq)
  Cook P.F.; Blanchard J.S.; Cleland W.W.; Biochemistry; 19 4853 (1980). Method: spectrophotometry. Buffer: potassium phosphate (0.1 mol dm-3).
  - K' 1, T 298.15 K, pH 8, rating B
isocitrate(aq) + NADP(aq) + H2O(l) = 2-oxoglutarate(aq) + NADPH(aq) + carbon dioxide(aq)
  Shevchenko M.I.; Guly M.F.; Ukr. Biokhim. Zh.; 45 718 (1973). Method: spectrophotometry. Buffer: carbonate + bicarbonate.
  - K' 0.076, T 293.15 K, pH 7.4, I 0.404 M, rating B
  - K' 0.81, T 293.15 K, pH 7.4, I 0.404 M, rating B
isocitrate(aq) + NADP(aq) + H2O(l) = 2-oxoglutarate(aq) + NADPH(aq) + carbon dioxide(aq)
  Ochoa S.; J. Biol. Chem.; 174 133 (1948). Method: spectrophotometry. Buffer: carbonate/bicarbonate.
  - K' 0.76, T 295.15 K, pH 6.95, rating C
isocitrate(aq) + NADP(aq) + H2O(l) = 2-oxoglutarate(aq) + NADPH(aq) + carbon dioxide(aq)
  Londesborough J.C.; Dalziel K.; Biochem. J.; 110 217 (1968). Method: spectrophotometry. Buffer: carbonate + bicarbonate.
  - K' 0.93, T 298.15 K, pH 7.2, I 0.017 M, rating A
  - K' 0.9, T 298.15 K, pH 6.6, I 0.054 M, rating A
  - K' 0.62, T 298.15 K, pH 6.9, I 0.404 M, rating A
  - K' 0.86, T 298.15 K, pH 7.05, I 0.104 M, rating A
  - K' 0.72, T 298.15 K, pH 6.9, I 0.254 M, rating A
isocitrate(aq) + NADP(aq) + H2O(l) = 2-oxoglutarate(aq) + NADPH(aq) + carbon dioxide(aq)
  Veech R.L.; "Measurement of Respiratory Metabolism in Animal Tissues"; Thesis Oxford University (1968). Method: spectrophotometry. Buffer: bicarbonate (0.25 mol dm-3).
  - K' 0.91, T 311.15 K, pH 7, I 0.25 M, rating A